Enzyme: UDP-N-acetylglucosamine---dolichyl-phosphate N-acetylglucosaminyltransferase
EC 2.4.1.153
Class: Transferases > Glycosyltransferases > Hexosyltransferases
Systematic name: UDP-N-acetyl-alpha-D-glucosamine:dolichyl-phosphate alpha-N-acetyl-D-glucosaminyltransferase
Also called: aglK (gene name); dolichyl-phosphate alpha-N-acetylglucosaminyltransferase; UDP-N-acetyl-D-glucosamine:dolichyl-phosphate alpha-N-acetyl-D-glucosaminyltransferase

[Reaction]
* UDP-N-acetyl-alpha-D-glucosamine + dolichyl phosphate = UDP + dolichyl N-acetyl-alpha-D-glucosaminyl phosphate

[Reactions in KEGG]
* UDP-N-acetyl-alpha-D-glucosamine + Archaeal dolichyl phosphate <=> UDP + Archaeal dolichyl N-acetyl-alpha-D-glucosaminyl phosphate (R01008)

[Substrates]
* UDP-N-acetyl-alpha-D-glucosamine; dolichyl phosphate

[Products]
* UDP; dolichyl N-acetyl-alpha-D-glucosaminyl phosphate

[Comment]
* The enzyme, characterized from the methanogenic archaeon Methanococcus voltae, initiates N-linked glycosylation in that organism. The enzyme differs from the eukaryotic enzyme, which leaves one additional phosphate group on the dolichyl product (cf. EC 2.7.8.15, UDP-N-acetylglucosamine---dolichyl-phosphate N-acetylglucosaminephosphotransferase).

[Orthologs]
* UDP-N-acetylglucosamine---dolichyl-phosphate N-acetylglucosaminyltransferase (aglK, K21304)

[History]
* EC 2.4.1.153 created 1984, modified 2015

[References]
* Larkin A et al. Biochemical evidence for an alternate pathway in N-linked glycoprotein biosynthesis. Nat Chem Biol 9:367-73 (2013) PMID:23624439
